Kinetic measurements of one enzymatic reaction
Glycine max: linoleate 13S-lipoxygenase (EC 1.13.11.12), LOX1.1 (P08170). Source: Synthesis of 11-thialinoleic acid and 14-thialinoleic acid, inhibitors of soybean and human lipoxygenases (PMID 18972057).
  forward direction; activated by (9Z,11E)-(13S)-13-Hydroperoxyoctadeca-9,11-dienoate; rate law Michaelis-Menten; recombinant; pH 10, 22 °C; concentration(Arachidonate) 0 to 6e-05 M, Km(Arachidonate) 1.51e-05 ± 1.5e-06 M, kcat 340 ± 12 s^-1, concentration((9Z,11E)-(13S)-13-Hydroperoxyoctadeca-9,11-dienoate) 1.6e-05 M
  forward direction; activated by (9Z,11E)-(13S)-13-Hydroperoxyoctadeca-9,11-dienoate; rate law Michaelis-Menten; recombinant; pH 7.5, 22 °C; kcat 237 ± 11 s^-1, concentration(Arachidonate) 0 to 9e-05 M, concentration((9Z,11E)-(13S)-13-Hydroperoxyoctadeca-9,11-dienoate) 1.6e-05 M, Km(Arachidonate) 3.17e-05 ± 3.5e-06 M
  forward direction; activated by (9Z,11E)-(13S)-13-Hydroperoxyoctadeca-9,11-dienoate; inhibited by 11-Thialinoleic acid; rate law Noncompetitive inhibition; recombinant; pH 10, 22 °C; Ki(11-Thialinoleic acid) 3.6e-05 ± 4e-06 M, Ki(11-Thialinoleic acid) 4.85e-05 ± 1.29e-05 M, kcat 340 ± 12 s^-1, concentration(11-Thialinoleic acid) 0 to 6e-05 M, concentration(Arachidonate) 0 to 6e-05 M, concentration((9Z,11E)-(13S)-13-Hydroperoxyoctadeca-9,11-dienoate) 1.6e-05 M, Km(Arachidonate) 1.51e-05 ± 1.5e-06 M
  forward direction; activated by (9Z,11E)-(13S)-13-Hydroperoxyoctadeca-9,11-dienoate; inhibited by 11-Thialinoleic acid; rate law Noncompetitive inhibition; recombinant; pH 7.5, 22 °C; Ki(11-Thialinoleic acid) 3.82e-05 ± 5.4e-06 M, concentration(11-Thialinoleic acid) 0 to 6e-05 M, concentration(Arachidonate) 0 to 9e-05 M, concentration((9Z,11E)-(13S)-13-Hydroperoxyoctadeca-9,11-dienoate) 1.6e-05 M, Ki(11-Thialinoleic acid) 4.56e-05 ± 1.11e-05 M, Km(Arachidonate) 3.17e-05 ± 3.5e-06 M, kcat 237 ± 11 s^-1
Homo sapiens: arachidonate 15-lipoxygenase (EC 1.13.11.33), ALOX15B (O15296). Source: Differential characteristics of human 15-lipoxygenase isozymes and a novel splice variant of 15S-lipoxygenase (PMID 10542053).
  forward direction; tissue prostate; rate law Michaelis-Menten; recombinant; pH 7.4, 20 °C; concentration(unknown compound) 0.01 mg/ml, concentration(Arachidonate) 0 to 0.004 M, Km(Arachidonate) 0.0011 M, Vmax 3.333e-05 mol s^-1 g^-1
  forward direction; tissue prostate; rate law Michaelis-Menten; recombinant; pH 7.4, 20 °C; concentration(unknown compound) 0.01 mg/ml, Vmax 6.667e-05 mol s^-1 g^-1, concentration(Arachidonate) 0 to 0.0002 M, Km(Arachidonate) 2.5e-05 M
  forward direction; tissue prostate; inhibited by Nordihydroguaiaretic acid
  forward direction; tissue prostate; inhibited by Eicosatetraynoic acid
  forward direction; tissue prostate; inhibited by Cinnamyl-3,4-dihydroxy-alpha-cyanocinnamate
Homo sapiens: arachidonate 15-lipoxygenase (EC 1.13.11.33), ALOX15 (P16050). Source: Isotope sensitive branching and kinetic isotope effects in the reaction of deuterated arachidonic acids with human 12- and 15-lipoxygenases (PMID 18547056).
  forward direction; tissue reticulocyte; activated by 13-HPODE; rate law Michaelis-Menten; recombinant; pH 7.5, 25 °C; kcat 9.93 ± 0.28 s^-1, Km(Arachidonate) 3.7e-06 ± 3e-07 M, concentration(Arachidonate) 1e-06 to 1.5e-05 M, concentration(13-HPODE) 8e-06 M, concentration(unknown compound) 2e-08 M
  forward direction; tissue reticulocyte; activated by 13-HPODE; rate law Michaelis-Menten; recombinant; pH 7.5, 25 °C; concentration(Arachidonate) 1e-06 to 1.5e-05 M, concentration(unknown compound) 2e-08 M, Km(Arachidonate) 3.4e-06 ± 4e-07 M, kcat 9.26 ± 0.34 s^-1, concentration(13-HPODE) 8e-06 M
  forward direction; tissue reticulocyte; activated by 13-HPODE; rate law Michaelis-Menten; recombinant; pH 7.5, 25 °C; Km(Arachidonate) 2.8e-06 ± 1e-07 M, concentration(13-HPODE) 8e-06 M, concentration(unknown compound) 2e-08 M, concentration(Arachidonate) 1e-06 to 1.5e-05 M, kcat 1 ± 0.04 s^-1
Homo sapiens: arachidonate 15-lipoxygenase (EC 1.13.11.33), ALOX15 (P16050). Source: Synthesis of 11-thialinoleic acid and 14-thialinoleic acid, inhibitors of soybean and human lipoxygenases (PMID 18972057).
  forward direction; activated by (9Z,11E)-(13S)-13-Hydroperoxyoctadeca-9,11-dienoate; rate law Michaelis-Menten; recombinant; pH 7.5, 22 °C; concentration((9Z,11E)-(13S)-13-Hydroperoxyoctadeca-9,11-dienoate) 7e-06 M, concentration(unknown compound) 1.6e-08 M, Km(Arachidonate) 5e-06 ± 5e-07 M
  forward direction; activated by (9Z,11E)-(13S)-13-Hydroperoxyoctadeca-9,11-dienoate; inhibited by 11-Thialinoleic acid; rate law Noncompetitive inhibition; recombinant; pH 7.5, 22 °C; Km(Arachidonate) 4.4e-06 ± 5e-07 M, Ki(11-Thialinoleic acid) 1.81e-05 ± 3.1e-06 M, Ki(11-Thialinoleic acid) 1.14e-05 ± 2e-06 M, concentration(11-Thialinoleic acid) 0 to 3.6e-05 M, kcat 8.1 ± 0.4 s^-1, concentration((9Z,11E)-(13S)-13-Hydroperoxyoctadeca-9,11-dienoate) 7e-06 M, concentration(unknown compound) 1.6e-08 M, concentration(Arachidonate) 0 to 1.08e-05 M
Homo sapiens: arachidonate 15-lipoxygenase (EC 1.13.11.33), ALOX15 (P16050). Source: Arachidonate 15-lipoxygenase from human eosinophil-enriched leukocytes: partial purification and properties (PMID 3337718).
  forward direction; tissue eosinophil; activated by Ca2+; 33 °C; Km(Arachidonate) 6.8e-05 M, concentration(Ca2+) 0.001 M, concentration(unknown compound) 0.1 to 0.5 mg/ml, Vmax 1.433e-07 mol s^-1 g^-1
  forward direction; tissue eosinophil; activated by Ca2+; inhibited by ATP; rate law Competitive inhibition; 33 °C; Ki(ATP) 0.00064 M, concentration(Ca2+) 0.002 M, concentration(unknown compound) 0.1 to 0.5 mg/ml, concentration(Arachidonate) 8e-05 M, concentration(ATP) 0 to 0.002 M
Homo sapiens: arachidonate 15-lipoxygenase (EC 1.13.11.33), ALOX15 (P16050). Source: Characterization and separation of the arachidonic acid 5-lipoxygenase and linoleic acid omega-6 lipoxygenase (arachidonic acid 15-lipoxygenase) of human polymorphonuclear leukocytes (PMID 3920219).
  forward direction; tissue polymorphonuclear leukocyte; pH 7.5, 22 °C; Km(Arachidonate) 6.31e-05 M, concentration(Arachidonate) 5e-06 to 7e-05 M, Vmax 8.833e-08 mol s^-1 g^-1
  forward direction; tissue polymorphonuclear leukocyte; pH 6.5, 22 °C; Km(Arachidonate) 5.71e-05 M, Vmax 1.883e-07 mol s^-1 g^-1, concentration(Arachidonate) 5e-06 to 7e-05 M
Homo sapiens: arachidonate 15-lipoxygenase (EC 1.13.11.33), ALOX15 (P16050). Source: Overexpression, purification and characterization of human recombinant 15-lipoxygenase (PMID 8334154).
  forward direction; cofactor Fe2+; rate law Michaelis-Menten; recombinant; 22 °C; Km(Arachidonate) 1.2e-05 M, concentration(Arachidonate) 1e-06 to 0.0001 M, concentration(unknown compound) 1.5 mg/ml, Vmax 9.333e-05 mol s^-1 g^-1

Reaction: O2 + Arachidonate <-> 15-HPETE (SABIO-RK)